Organism: Bacillus anthracis

Sub-pathway: sn-glycerol 3-phosphate from glycerol
Step 1 of 1: Glycerol kinase, gene glpK (BA_1026), UniProt Q81U58, EC 2.7.1.30
  glycerol + ATP = sn-glycerol 3-phosphate + ADP + H(+) [RHEA:21644]
  Regulation: Activated by phosphorylation and inhibited by fructose 1,6-bisphosphate (FBP).
  Function: Key enzyme in the regulation of glycerol uptake and metabolism. Catalyzes the phosphorylation of glycerol to yield sn-glycerol 3-phosphate.
  Evidence for the pathway: by sequence model

Pathway: glycerol degradation via glycerol kinase pathway (polyol metabolism) in Bacillus anthracis.
